MNXR147083: glycerophosphodiester phosphodiesterase

Reaction: sn-glycerol 3-phosphate (MNXM66) + an alcohol (MNXM730846) = a sn-glycero-3-phosphodiester (MNXM730710) + H2O (WATER)
Not balanced or not checked.
Compounds:
- sn-glycerol 3-phosphate (MNXM66; chebi:57597), C3H7O6P, charge -2, SMILES O=P([O-])([O-])OC[C@H](O)CO
- an alcohol (MNXM730846; metacycM:Alcohols), H4O*, charge 0, SMILES [H]O[*]([H])([H])[H]
- a sn-glycero-3-phosphodiester (MNXM730710; chebi:83408), C3H7O6P*, charge -1, SMILES [*]OP(=O)([O-])OC[C@H](O)CO
- H2O (WATER; mnx:WATER), H2O, charge 0, SMILES [H]O[H]
EC numbers: 3.1.4.46 (glycerophosphodiester phosphodiesterase)

The same reaction in each source database:
- MetaCyc GLYCPDIESTER-RXN: an sn-glycerol 3-phosphate + H2O => an alcohol + sn-glycerol 3-phosphate + H+
